Heat Shock Proteins Are Important Mediators of Skeletal Muscle Insulin Sensitivity
Heat Shock Proteins Are Important Mediators of Skeletal Muscle Insulin Sensitivity. Paige C. Geiger, et al. Exerc Sport Sci Rev. ;39(1):34-42. PMC3670665, F6

A. Inhibitory stress kinase regulation of insulin signaling and heat shock protein (HSP) expression. Oxidative stress in muscle activates stress kinases c-Jun NH2-terminal kinase (JNK) and inhibitor of nuclear factor (IKKβ). These stress kinases serine phosphorylate the insulin receptor substrate-1 (IRS-1) and decrease insulin signaling by blocking IRS-1 tyrosine phosphorylation. Decreased signaling through Akt leads to increased activation of glycogen synthase kinase 3 (GSK-3), which can feedback and further increase IRS-1 serine phosphorylation. GSK-3 and JNK also can serine phosphorylate the HSP transcription factor heat shock factor 1 (HSF-1), on serine residues (Ser) 303 and 363, respectively. Chronic serine phosphorylation of HSF-1 by GSK-3 and JNK can inhibit HSF-1 and the HSP response. A decreased HSP response could result in the development and/or acceleration of a number of oxidative stress-related disease states, including insulin resistance. Open shapes represent inactive proteins, dark filled shapes represent active proteins. B. Modulating HSPs to inhibit stress kinases and improve insulin signaling. Heat stress, exercise, and pharmacological interventions increase HSPs expression in skeletal muscle. Exercise could stimulate HSP expression through a pathway independent of heat stress, whereas GSK-3–dependent activation of HSF-1 may be a common pathway of HSP activation. These pathways indicate the complex interregulatory relationship of stress kinases, insulin signaling, and HSP in skeletal muscle. Open shapes represent inactive proteins, dark filled shapes represent active proteins. ROS, reactive oxygen species.
